Caption: Potential Immune Pathogenesis of SARS-Cov-2. (A) Replication cycle of SARS-CoV-2: Spike protein on the SARS-CoV-2 binds to angiotensin converting enzyme 2 (ACE2), a cell-surface protein. The virion releases its RNA. Some RNA is translated into proteins by the host cell's machinery. Proteins and RNA are assembled into a new virion in the Golgi and released. (B) The innate and adaptive immune responses to Coronavirus (CoV) infection. (I). Initiation of immune response via PAMPs/DAMPS. The host innate immune system detects CoV infections by using pattern recognition receptors (PRRs) to recognize pathogen-associated molecular patterns (PAMPs) and Damage (Danger)-Associated Molecular Patterns (DAMPs). (II) Activation of T-cells and B-cells via cytokines and activation of the complement system. CoV infection leads to macrophages activation and release of inflammatory cytokines. This in turn activates T and B cells and promotes differentiation. Multiple different T cell subsets (i.e., Th1 and Th17) are involved, releasing cytokines for immune response amplification. (III) Activation of Neutrophils (NET formation) Neutrophils, attracted by chemokines/cytokines swarm to the site of infection. Subsequently activated neutrophils undergo degranulation and NET formation releasing intracellular DAMPs, DNA, histones, neutrophil elastase that activate the PRRs of surrounding immune and non-immune cells to induce cytokine secretion. Neutrophils and neutrophil extracellular traps (NETs) drive necroinflammation in COVID-19. The extracellular DNA released by NETs activates platelets and aggregated NETs provide a scaffold for binding of erythrocytes and activated platelets that promote thrombus formation. (IV) Dendritic Cell mediated activation of T-cells. DCs present viral antigens to T-cells inducing activation. (V) Cytokine and C5a led to influx of immune cells. Secrete chemokines, cytokines and complement C5a attract immune cells. (C) Effects of CoV-mediated complement activation. SARS-CoV-2 has been shown to activate the lectin (MBL) complement pathway. Antibodies (early stage IgM or at a later stage IgG) to the virus can activate the classic complement pathway. Both pathways converge at C3. C3 can be converted into C3a and C3b. C3b mediates pathogen opsonization and activates the conversion of C5 into C5a and C5b. C5b mediates the formation of the membrane attack complex, which leads to cell lysis. C3a and C5a promote immune cell recruitment to the site of infection.
Paper: Innate Immune Responses to Highly Pathogenic Coronaviruses and Other Significant Respiratory Viral Infections. Hanaa Ahmed-Hassan, et al. Front Immunol. 2020;11:1979. PMC7468245, Figure 1
Pathway figure: Immune Pathogenesis of SARS-Cov-2
